Ligand: H2-T22
Organism: Mus musculus

Receptors in cell-cell communication lists:
Cd8a (T-cell surface glycoprotein CD8 alpha chain): listed by CellChatDB v2; MHC-I signalling; cell-cell contact; KEGG: mmu04514
Cd8b1: listed by CellChatDB v2; MHC-I signalling; cell-cell contact; KEGG: mmu04514